1,4-dihydroxy-2-naphthoate biosynthesis in Shigella boydii serotype 18 (strain CDC 3083-94 / BS512)

Class: Quinol/quinone metabolism

Sub-pathway: 1,4-dihydroxy-2-naphthoate from chorismate
Step 2 of 7: 2-succinyl-5-enolpyruvyl-6-hydroxy-3-cyclohexene-1-carboxylate synthase, gene menD (SbBS512_E2643), UniProt B2TW50, EC 2.2.1.9
  isochorismate + 2-oxoglutarate + H(+) = 5-enolpyruvoyl-6-hydroxy-2-succinyl-cyclohex-3-ene-1-carboxylate + CO2 [RHEA:25593]
  Cofactors: Mg(2+), Mn(2+), thiamine diphosphate
  Function: Catalyzes the thiamine diphosphate-dependent decarboxylation of 2-oxoglutarate and the subsequent addition of the resulting succinic semialdehyde-thiamine pyrophosphate anion to isochorismate to yield 2-succinyl-5-enolpyruvyl-6-hydroxy-3-cyclohexene-1-carboxylate (SEPHCHC).
  Evidence for the pathway: by sequence model
Step 3 of 7: 2-succinyl-6-hydroxy-2,4-cyclohexadiene-1-carboxylate synthase, gene menH (SbBS512_E2642), UniProt B2TW49, EC 4.2.99.20
  5-enolpyruvoyl-6-hydroxy-2-succinyl-cyclohex-3-ene-1-carboxylate = (1R,6R)-6-hydroxy-2-succinyl-cyclohexa-2,4-diene-1-carboxylate + pyruvate [RHEA:25597]
  Function: Catalyzes a proton abstraction reaction that results in 2,5-elimination of pyruvate from 2-succinyl-5-enolpyruvyl-6-hydroxy-3-cyclohexene-1-carboxylate (SEPHCHC) and the formation of 2-succinyl-6-hydroxy-2,4-cyclohexadiene-1-carboxylate (SHCHC).
  Evidence for the pathway: by sequence model
Step 4 of 7: o-succinylbenzoate synthase, gene menC (SbBS512_E2640), UniProt B2TW47, EC 4.2.1.113
  (1R,6R)-6-hydroxy-2-succinyl-cyclohexa-2,4-diene-1-carboxylate = 2-succinylbenzoate + H2O [RHEA:10196]
  Cofactors: a divalent metal cation
  Evidence for the pathway: by sequence model
